Compound: Archangelolide
KEGG compound C09296

Properties:
- Formula: C29H40O10
- Exact mass: 548.2621
- Mol weight: 548.62

Classification:
- Phytochemical compounds > Terpenoids > Sesquiterpenoids (C15) > Guaianolide

Cross-references:
- CAS: 41929-11-7
- PubChem: 11487
- ChEBI: 2809
- KNApSAcK: C00003214
- J-GLOBAL: J2.769.160I
